phenolcarboxyphthiodiolenone-PpsAE-PKS (cpd37064) in ModelSEED biochemistry

formula C49H82N3O13PR2S, charge 0; SMILES *[NH2+][C@@H](COP(=O)([O-])OCC(C)(C)[C@@H](O)C(=O)NCCC(=O)NCCSC(=O)C(C)C(=O)/C(C)=C/CCC[C@@H](O)C[C@H](O)CCCCCCCCCCCCCCCCc1ccc(O)cc1)C(*)=O

Synonyms: O-(S-C35-(phenol)carboxyphthiodiolenoneylpantetheine-4'-phosphoryl)-L-serine residue; a C35-phenolcarboxyphthiodiolenone-[(phenol)carboxyphthiodiolenone synthase]

MetaCyc phenolcarboxyphthiodiolenone-PpsAE-PKS; ChEBI 142259

Formed in:
- 5 NADPH + 10 H+ + 3 Malonyl-CoA + 17-4-hydroxyphenylheptadecanoyl-PpsAE <=> 2 H2O + 5 NADP + 5 CoA + 5 CO2 + phenolcarboxyphthiodiolenone-PpsAE-PKS (rxn46129)
Consumed in:
- H2O + phenolcarboxyphthiodiolenone-PpsAE-PKS <=> H+ + ACP + (4E)-9,11-dihydroxy-27-(4-hydroxyphenyl)-2,4-dimethyl-3-oxoheptacos-4-enoate (rxn43789)